RHEA:33007: (+)-artemisinic alcohol + reduced [NADPH--hemoprotein reductase] + O2 = (+)-artemisinic aldehyde + oxidized [NADPH--hemoprotein reductase] + 2 H2O + H(+)

Left side:
- (+)-artemisinic alcohol: CHEBI:64783; formula C15H24O, charge 0; SMILES C=C(CO)[C@@H]1CC[C@@H](C)[C@@H]2CCC(C)=C[C@@H]21
- reduced [NADPH--hemoprotein reductase]: GENERIC:11964; reactive part FMNH2 (CHEBI:57618)
- O2 [dioxygen]: CHEBI:15379; formula O2, charge 0; SMILES O=O
Right side:
- (+)-artemisinic aldehyde [artemisinic aldehyde]: CHEBI:64688; formula C15H22O, charge 0; SMILES C=C(C=O)[C@@H]1CC[C@@H](C)[C@@H]2CCC(C)=C[C@@H]21
- oxidized [NADPH--hemoprotein reductase]: GENERIC:11965; reactive part FMN (CHEBI:58210)
- H(+) [hydron]: CHEBI:15378; formula H, charge 1; SMILES [H+]
- 2 x H2O [water]: CHEBI:15377; formula H2O, charge 0; SMILES O
Reaction SMILES (left to right): [H][C@@]12CCC(C)=C[C@]1([H])[C@H](C(=C)CO)CC[C@H]2C.CC1=C(C)C=C2C(=C1)NC1=C(NC(=O)NC1=O)N2C[C@H](O)[C@H](O)[C@H](O)COP(=O)([O-])[O-].O=O>>[H][C@@]12CCC(C)=C[C@]1([H])[C@H](C(=C)C=O)CC[C@H]2C.CC1=C(C)C=C2C(=C1)/N=C1/C(=O)[N-]C(=O)N=C1N2C[C@H](O)[C@H](O)[C@H](O)COP(=O)([O-])[O-].[H]O[H].[H]O[H].[H+]
Status: approved, chemically balanced.
Cross-references: MetaCyc RXN-8051; KEGG R10024
Comment: RHEA:33007 part of RHEA:32999.

Literature: PMID:16612385, PMID:16458889
